Subunit: MTHFR
Organism: Homo sapiens

Complexes listed under this subunit:
HT_SC_Cluster142: CTH, MTHFR [Compleat]
MTHFR x2 [PDB; PDB:8qa5, PDB:8qa6, PDB:6fcx, PDB:8qa4]